PHYKPL (alanine-glyoxylate aminotransferase 2-like 2)
Signalling relations curated in SPIKE. Organism: Homo sapiens.

Interacts with: PHYKPL (Y2H) [PMID 16189514]; PHYKPL (Y2H) [PMID 16189514]